MNXR145826: obtusifoliol,[reduced NADPH---hemoprotein reductase]:oxygen oxidoreductase (14-methyl cleaving)

Reaction: 4alpha-methyl-5alpha-ergosta-8,14,24(28)-trien-3beta-ol + formate + 3 [Oxidized NADPH---hemoprotein reductase] + 4 H2O = 3 [Reduced NADPH---hemoprotein reductase] + obtusifoliol + 3 O2
Not balanced or not checked.
Compounds:
- 4alpha-methyl-5alpha-ergosta-8,14,24(28)-trien-3beta-ol (MNXM2619; chebi:30109), C29H46O, charge 0, SMILES C=C(CC[C@@H](C)[C@H]1CC=C2C3=C(CC[C@@]21C)[C@@]1(C)CC[C@H](O)[C@@H](C)[C@@H]1CC3)C(C)C
- formate (MNXM39; chebi:15740), CHO2, charge -1, SMILES [H]C(=O)[O-]
- [Oxidized NADPH---hemoprotein reductase] (MNXM729103; keggC:C03161)
- H2O (WATER; mnx:WATER), H2O, charge 0, SMILES [H]O[H]
- [Reduced NADPH---hemoprotein reductase] (MNXM728239; keggC:C03024)
- obtusifoliol (MNXM732526; chebi:17791), C30H50O, charge 0, SMILES C=C(CC[C@@H](C)[C@H]1CC[C@@]2(C)C3=C(CC[C@]12C)[C@@]1(C)CC[C@H](O)[C@@H](C)[C@@H]1CC3)C(C)C
- O2 (MNXM735438; chebi:15379), O2, charge 0, SMILES O=O
EC numbers: 1.14.14.154 (sterol 14alpha-demethylase)

The same reaction in each source database:
- KEGG R05731 (obtusifoliol,[reduced NADPH---hemoprotein reductase]:oxygen oxidoreductase (14-methyl cleaving)): Obtusifoliol + 3 [Reduced NADPH---hemoprotein reductase] + 3 Oxygen <=> 4alpha-Methyl-5alpha-ergosta-8,14,24(28)-trien-3beta-ol + Formate + 3 [Oxidized NADPH---hemoprotein reductase] + 4 H2O
